MIBiG BGC0003013: agonodepside A, unguidepside A, nornidulin, nidulin and 20 more

Organism: Aspergillus sp. SCSIO SX7S7 (NCBI taxon 5065)
Biosynthetic class: PKS, Type I (ketide length 8)
Locus: OP889148.1, positions 1-51350. Evidence linking the locus to the compound: Heterologous expression [doi:10.1016/j.apsb.2023.05.036]
Annotation: completeness partial, quality high, entry retired (validation failed).

Compounds
- agonodepside A: C23H26O5, 382.4000 Da; class Alkylresorcinol/phloroglucinol polyketide; SMILES C/C=C(C1=CC(O)=C(C)C(OC(C2=C(O)C(C)=C(O)C=C2/C(C)=C/C)=O)=C1)\C; structure evidence: NMR [doi:10.1016/j.apsb.2023.05.036]
- unguidepside A: C20H20O7, 372.4000 Da; class Alkylresorcinol/phloroglucinol polyketide; SMILES C/C(C1=CC(OC(C2=C(O)C=C(O)C=C2C)=O)=C(C)C(O)=C1C(O)=O)=C\C; structure evidence: NMR [doi:10.1016/j.apsb.2023.05.036]
- nornidulin: C19H15Cl3O5, 429.7000 Da; class Alkylresorcinol/phloroglucinol polyketide; SMILES C/C(C1=C(Cl)C(O)=C(C)C2=C1OC3=C(Cl)C(O)=C(Cl)C(C)=C3C(O2)=O)=C\C; bioactivity: antibacterial at 8.0 µg/mL; structure evidence: NMR [doi:10.1016/j.apsb.2023.05.036]
- nidulin: C20H17Cl3O5, 443.7000 Da; class Alkylresorcinol/phloroglucinol polyketide; SMILES C/C=C(C1=C2C(OC(C3=C(C)C(Cl)=C(O)C(Cl)=C3O2)=O)=C(C)C(OC)=C1Cl)\C; structure evidence: MS/MS [doi:10.1016/j.apsb.2023.05.036]
- aspergillusidone A: C20H18O7, 370.4000 Da; class Alkylresorcinol/phloroglucinol polyketide; SMILES C/C=C(C1=C(C(O)=O)C(O)=C(C)C2=C1OC3=C(C(O2)=O)C(C)=CC(O)=C3)\C; bioactivity: antibacterial at 8.0 µg/mL; structure evidence: NMR [doi:10.1016/j.apsb.2023.05.036]
- aspergillusidone B: C20H18Cl2O5, 409.2600 Da; class Alkylresorcinol/phloroglucinol polyketide; SMILES C/C=C(C1=C(Cl)C(O)=C(C)C2=C1OC3=C(C(O2)=O)C(C)=CC(OC)=C3Cl)\C; structure evidence: NMR [doi:10.1016/j.apsb.2023.05.036]
- aspergillusidone C: C19H16Cl2O5, 395.2300 Da; class Alkylresorcinol/phloroglucinol polyketide; SMILES C/C=C(C1=C(Cl)C(O)=C(C)C2=C1OC3=C(C(O2)=O)C(C)=C(Cl)C(O)=C3)\C; structure evidence: NMR [doi:10.1016/j.apsb.2023.05.036]
- 2-chlorounguinol: C19H17ClO5, 360.8000 Da; class Alkylresorcinol/phloroglucinol polyketide; SMILES C/C(C1=CC(O)=C(C)C2=C1OC3=C(C(O2)=O)C(C)=C(Cl)C(O)=C3)=C\C; structure evidence: NMR [doi:10.1016/j.apsb.2023.05.036]
- 2,7-dichlorounguinol: C20H18Cl2O5, 409.2600 Da; class Alkylresorcinol/phloroglucinol polyketide; SMILES C/C(C1=C(Cl)C(O)=C(C)C2=C1OC3=C(C(O2)=O)C(C)=C(Cl)C(O)=C3C)=C\C; structure evidence: NMR [doi:10.1016/j.apsb.2023.05.036]
- 2-chlorounguinol: C19H17ClO5, 360.7900 Da; class Alkylresorcinol/phloroglucinol polyketide; SMILES CC1=C(Cl)C(O)=CC(O2)=C1C(OC3=C2C(/C(C)=C/C)=CC(O)=C3C)=O; structure evidence: NMR [doi:10.1016/j.apsb.2023.05.036]
- emeguisin A: C23H23ClO5, 414.9000 Da; class Alkylresorcinol/phloroglucinol polyketide; SMILES C/C=C(C1=CC(O)=C(C)C2=C1C(OC3=C(C(/C(C)=C/C)=C(Cl)C(O)=C3C)O2)=O)\C; structure evidence: NMR [doi:10.1016/j.apsb.2023.05.036]
- emeguisin B: C24H25ClO5, 428.9000 Da; class Alkylresorcinol/phloroglucinol polyketide; SMILES C/C=C(C1=CC(OC)=C(C)C2=C1C(OC3=C(C(/C(C)=C/C)=C(Cl)C(O)=C3C)O2)=O)\C; structure evidence: NMR [doi:10.1016/j.apsb.2023.05.036]
- folipastatin: C23H24O5, 380.4000 Da; class Alkylresorcinol/phloroglucinol polyketide; SMILES C/C(C1=CC(O)=C(C)C2=C1C(OC3=C(C(/C(C)=C/C)=CC(O)=C3C)O2)=O)=C\C; bioactivity: antibacterial at 8.0 µg/mL; structure evidence: NMR [doi:10.1016/j.apsb.2023.05.036]
- 7-carbocyfolipastatin: C24H24O7, 424.4500 Da; class Alkylresorcinol/phloroglucinol polyketide; SMILES C/C(C1=CC(O)=C(C)C2=C1C(OC3=C(C(/C(C)=C/C)=C(C(O)=O)C(O)=C3C)O2)=O)=C\C; structure evidence: NMR [doi:10.1016/j.apsb.2023.05.036]
- asperdepside A: C21H22O7, 386.4000 Da; class Alkylresorcinol/phloroglucinol polyketide; SMILES C/C=C(C1=CC(OC)=C(C)C(O)=C1C(OC2=CC(C)=C(C(O)=O)C(O)=C2)=O)\C; structure evidence: NMR [doi:10.1016/j.apsb.2023.05.036]
- aspergillusphenol A carboxylic acid: C12H14O4, 222.2400 Da; class Alkylresorcinol/phloroglucinol polyketide; SMILES C/C(C1=C(C(O)=O)C(O)=C(C)C(O)=C1)=C\C; structure evidence: NMR [doi:10.1016/j.apsb.2023.05.036]
- aspergillusphenol A: C11H14O2, 178.2300 Da; class Alkylresorcinol/phloroglucinol polyketide; SMILES C/C(C1=CC(O)=C(C)C(O)=C1)=C\C; structure evidence: NMR [doi:10.1016/j.apsb.2023.05.036]
- 3-chloroagonodepsiode: C25H27O7, 474.9000 Da; class Alkylresorcinol/phloroglucinol polyketide; SMILES C/C=C(C1=C(Cl)C(OC)=C(C)C(O)=C1C(OC2=CC(/C(C)=C/C)=C(C(O)=O)C(O)=C2C)=O)\C; structure evidence: NMR [doi:10.1016/j.apsb.2023.05.036]
- 5-chlorounguidepside: C20H19ClO7, 406.8000 Da; class Alkylresorcinol/phloroglucinol polyketide; SMILES CC1=CC(O)=C(Cl)C(O)=C1C(OC2=CC(/C(C)=C/C)=C(C(O)=O)C(O)=C2C)=O; structure evidence: NMR [doi:10.1016/j.apsb.2023.05.036]
- 5-chlorodecarboxyunidepside: C19H19ClO5, 362.8000 Da; class Alkylresorcinol/phloroglucinol polyketide; SMILES CC1=CC(O)=C(Cl)C(O)=C1C(OC2=CC(/C(C)=C/C)=CC(O)=C2C)=O; structure evidence: NMR [doi:10.1016/j.apsb.2023.05.036]
- 3,5-dichlorunguidepside: C20H18Cl2O7, 441.2600 Da; class Alkylresorcinol/phloroglucinol polyketide; SMILES CC1=C(Cl)C(O)=C(Cl)C(O)=C1C(OC2=CC(/C(C)=C/C)=C(C(O)=O)C(O)=C2C)=O; structure evidence: NMR [doi:10.1016/j.apsb.2023.05.036]
- 3,5-dichlorodecarboxyunguidepside: C19H18Cl2O5, 397.2500 Da; class Alkylresorcinol/phloroglucinol polyketide; SMILES CC1=C(Cl)C(O)=C(Cl)C(O)=C1C(OC2=CC(/C(C)=C/C)=CC(O)=C2C)=O; structure evidence: NMR [doi:10.1016/j.apsb.2023.05.036]
- unguinol: C19H18O5, 326.3500 Da; class Alkylresorcinol/phloroglucinol polyketide; SMILES CC1=CC(O)=CC(O2)=C1C(OC3=C2C(/C(C)=C/C)=CC(O)=C3C)=O; structure evidence: NMR [doi:10.1016/j.apsb.2023.05.036]
- lecanoric acid   : C17H16O7, 332.3100 Da; class Alkylresorcinol/phloroglucinol polyketide; SMILES CC1=CC(O)=CC(O)=C1C(OC2=CC(C)=C(C(O)=O)C(O)=C2C)=O; structure evidence: NMR [doi:10.1016/j.apsb.2023.05.036]

Annotated genes
- depM (OP889148.1): 3-Oxoacyl-reductase

References: doi:10.1016/j.apsb.2023.05.036, doi:10.1016/j.bse.2022.104415